MNXR195796: 2-Octaprenylphenol hydroxylase (NADPH)

Reaction: 2-Octaprenyl-6-hydroxyphenol + NADP(+) + H2O = 2-Octaprenylphenol + H(+) + O2 + NADPH
Mass and charge balanced.
Compounds:
- 2-Octaprenyl-6-hydroxyphenol (MNXM1368540; biggM:2ohph), C46H70O2, charge 0, SMILES CC(C)=CCCC(C)=CCCC(C)=CCCC(C)=CCCC(C)=CCCC(C)=CCCC(C)=CCCC(C)=CCC1=C(O)C(O)=CC=C1
- NADP(+) (MNXM5; chebi:58349), C21H25N7O17P3, charge -3, SMILES NC(=O)C1=CC=C[N+]([C@@H]2O[C@H](COP(=O)([O-])OP(=O)([O-])OC[C@H]3O[C@@H](N4C=NC5=C4N=CN=C5N)[C@H](OP(=O)([O-])[O-])[C@@H]3O)[C@@H](O)[C@H]2O)=C1
- H2O (WATER; mnx:WATER), H2O, charge 0, SMILES [H]O[H]
- 2-Octaprenylphenol (MNXM1368725; biggM:2oph), C46H70O, charge 0, SMILES CC(C)=CCCC(C)=CCCC(C)=CCCC(C)=CCCC(C)=CCCC(C)=CCCC(C)=CCCC(C)=CCC1=C(O)C=CC=C1
- H(+) (MNXM1; mnx:PROTON), H, charge 1, SMILES [H+]
- O2 (MNXM735438; chebi:15379), O2, charge 0, SMILES O=O
- NADPH (MNXM738702; chebi:57783), C21H26N7O17P3, charge -4, SMILES NC(=O)C1=CN([C@@H]2O[C@H](COP(=O)([O-])OP(=O)([O-])OC[C@H]3O[C@@H](N4C=NC5=C4N=CN=C5N)[C@H](OP(=O)([O-])[O-])[C@@H]3O)[C@@H](O)[C@H]2O)C=CC1

The same reaction in each source database:
- BiGG OPHHXy (2-Octaprenylphenol hydroxylase (NADPH)): 2-Octaprenyl-6-hydroxyphenol + H2O H2O + Nicotinamide adenine dinucleotide phosphate = 2-Octaprenylphenol + H+ + Nicotinamide adenine dinucleotide phosphate - reduced + O2 O2
- BiGG OPHHXym (2-Octaprenylphenol hydroxylase(NADPH,mitochondrial)): H2O H2O + Nicotinamide adenine dinucleotide phosphate + 2-Octaprenyl-6-hydroxyphenol = H+ + Nicotinamide adenine dinucleotide phosphate - reduced + O2 O2 + 2-Octaprenylphenol
- VMH NOPHMO: Nicotinamide adenine dinucleotide phosphate - reduced + O2 + h + 2-Octaprenylphenol => Water + Nicotinamide adenine dinucleotide phosphate + 2-Octaprenyl-6-hydroxyphenol
